L-proline + L-tryptophan + NADPH + 2 ATP = (S)-3-(indol-3-ylmethyl)-6,7,8,8a-tetrahydropyrrolo[1,2-a]pyrazin-1-one + 2 AMP + 2 diphosphate + NADP(+) + H2O + H(+)
Rhea reaction RHEA:62284

Left side:
- L-proline [L-proline zwitterion]: CHEBI:60039; formula C5H9NO2, charge 0; SMILES O=C([O-])[C@@H]1CCC[NH2+]1
- L-tryptophan [L-tryptophan zwitterion]: CHEBI:57912; formula C11H12N2O2, charge 0; SMILES [NH3+][C@@H](Cc1c[nH]c2ccccc12)C(=O)[O-]
- NADPH [NADPH(4−)]: CHEBI:57783; formula C21H26N7O17P3, charge -4; SMILES NC(=O)C1=CN([C@@H]2O[C@H](COP(=O)([O-])OP(=O)([O-])OC[C@H]3O[C@@H](n4cnc5c(N)ncnc54)[C@H](OP(=O)([O-])[O-])[C@@H]3O)[C@@H](O)[C@H]2O)C=CC1
- 2 x ATP [ATP(4−)]: CHEBI:30616; formula C10H12N5O13P3, charge -4; SMILES Nc1ncnc2c1ncn2[C@@H]1O[C@H](COP(=O)([O-])OP(=O)([O-])OP(=O)([O-])[O-])[C@@H](O)[C@H]1O
Right side:
- (S)-3-(indol-3-ylmethyl)-6,7,8,8a-tetrahydropyrrolo[1,2-a]pyrazin-1-one: CHEBI:145652; formula C16H17N3O, charge 0; SMILES O=C1NC(Cc2c[nH]c3ccccc23)=CN2CCC[C@@H]12
- NADP(+) [NADP(3−)]: CHEBI:58349; formula C21H25N7O17P3, charge -3; SMILES NC(=O)c1ccc[n+]([C@@H]2O[C@H](COP(=O)([O-])OP(=O)([O-])OC[C@H]3O[C@@H](n4cnc5c(N)ncnc54)[C@H](OP(=O)([O-])[O-])[C@@H]3O)[C@@H](O)[C@H]2O)c1
- H2O [water]: CHEBI:15377; formula H2O, charge 0; SMILES O
- H(+) [hydron]: CHEBI:15378; formula H, charge 1; SMILES [H+]
- 2 x AMP [adenosine 5'-monophosphate(2−)]: CHEBI:456215; formula C10H12N5O7P, charge -2; SMILES Nc1ncnc2c1ncn2[C@@H]1O[C@H](COP(=O)([O-])[O-])[C@@H](O)[C@H]1O
- 2 x diphosphate [diphosphate(3−)]: CHEBI:33019; formula HO7P2, charge -3; SMILES O=P([O-])([O-])OP(=O)([O-])O
Reaction SMILES (left to right): O=C([O-])[C@@H]1CCC[NH2+]1.[NH3+][C@@H](CC1=CNC2=C1C=CC=C2)C(=O)[O-].NC1=NC=NC2=C1N=CN2[C@@H]1O[C@H](COP(=O)([O-])OP(=O)([O-])OP(=O)([O-])[O-])[C@@H](O)[C@H]1O.NC1=NC=NC2=C1N=CN2[C@@H]1O[C@H](COP(=O)([O-])OP(=O)([O-])OP(=O)([O-])[O-])[C@@H](O)[C@H]1O.NC(=O)C1=CN([C@@H]2O[C@H](COP(=O)([O-])OP(=O)([O-])OC[C@H]3O[C@@H](N4C=NC5=C4N=CN=C5N)[C@H](OP(=O)([O-])[O-])[C@@H]3O)[C@@H](O)[C@H]2O)C=CC1>>O=C1NC(CC2=CNC3=C2C=CC=C3)=CN2CCC[C@@H]12.NC1=NC=NC2=C1N=CN2[C@@H]1O[C@H](COP(=O)([O-])[O-])[C@@H](O)[C@H]1O.NC1=NC=NC2=C1N=CN2[C@@H]1O[C@H](COP(=O)([O-])[O-])[C@@H](O)[C@H]1O.O=P([O-])([O-])OP(=O)([O-])O.O=P([O-])([O-])OP(=O)([O-])O.NC(=O)C1=CC=C[N+]([C@@H]2O[C@H](COP(=O)([O-])OP(=O)([O-])OC[C@H]3O[C@@H](N4C=NC5=C4N=CN=C5N)[C@H](OP(=O)([O-])[O-])[C@@H]3O)[C@@H](O)[C@H]2O)=C1.[H]O[H].[H+]
Status: approved, chemically balanced.
Comment: This reaction starts by the ligation of the substrates to one domain of the NRPS (nonribosomal peptide synthetase) enzyme. The route followed in similar reactions, involves the activation of the substrate by adenylation, this is the reason the reaction includes ATP hydrolysis to AMP and diphosphate.

Enzymes curated in Swiss-Prot (1 proteins, 1 organisms):
- Malbranchea aurantiaca: malG, Nonribisomal peptide synthetase malG (L0E2Z1; physiological direction left-to-right; experimental; PMID:31548667)

Literature: PMID:31548667
